A pathway in Homo sapiens.

Interactions:
- Galactose -- Galactose (catalysed by SLC5A1; linked disease: Intestinal glucose-galactose malabsorption)
- Galactose -- Galactose (catalysed by SLC2A2; linked disease: Fanconi-Bickel syndrome)
- Galactose is converted to Galactose-1-phosphate (catalysed by GALK1; linked disease: Galactokinase deficiency; Rhea 13554)
- Galactose is converted to D-galactonate (catalysed by Galactose dehydrogenase; Wikidata Q22281942)
- Galactose is converted to Galactitol (catalysed by AKR1B1; Rhea 37965)
- Galactose-1-phosphate is converted to Glucose-1-phosphate (Rhea 13990)
- Glucose-1-phosphate is converted to Glucose-6-phosphate (catalysed by PGM1; linked disease: Congenital disorder of glycosylation, type It; Rhea 23536)
- Glucose-6-phosphate is converted to Glucose-1-phosphate (catalysed by PGM1; linked disease: Congenital disorder of glycosylation, type It; Rhea 23536)
- Glycogen (n+1) leads to [Glycogen synthesis and degradation]
- Glycogen (n+1) is converted to Glycogen (catalysed by GBE1; linked disease: Glycogen storage disease IV, Polyglucosan body neuropathy; Reactome R-HSA-3322016.3)
- Glycogen is converted to Glucose-1-phosphate (catalysed by PYGL; linked disease: Glycogen storage disease VI; Rhea 41732)
- UDP-galactose is converted to UDP-glucose (catalysed by GALE; linked disease: Uridine diphosphate galactose-4-epimerase deficiency; Rhea 22170)
- UDP-glucose is converted to Glycogen (n+1) (catalysed by GYS2, GYS1, GYG1, GYG2; linked disease: Glycogen storage disease 0, liver, Polyglucosan body myopathy 2, Glycogen storage disease XV, Glycogen storage disease 0, muscle; Rhea 18550)
- UDP-glucose is converted to UDP-galactose (catalysed by GALT; linked disease: Galactosemia; Rhea 22169)
- UDP-glucose <=> Glucose-1-phosphate (Rhea 19892)

Genes and proteins (13): GYS1, GBE1, PYGL, GYG2, GYG1, GYS2, AKR1B1, GALE, PGM1, GALT, SLC5A1, GALK1, SLC2A2

Metabolites: Glycogen (n+1) (CAS 9005-79-2), Glycogen (CHEBI:28087), Glucose-1-phosphate (CHEBI:16077), Galactitol (HMDB0000107), UDP-galactose (CHEBI:67119), UDP-glucose (CHEBI:18066), Galactose (CHEBI:28260), Galactose-1-phosphate (CHEBI:17973), Glucose-6-phosphate (HMDB0001401), D-galactonate (CHEBI:12931)

Pathway name: Disorders of galactose metabolism
Homo sapiens pathway, WikiPathways WP5173
Classified as: glycogen storage disease; glycogen storage disease VI; GALE deficiency pathway; glycolysis pathway; galactose metabolic pathway; congenital disorder of glycosylation It; glycogen storage disease IV; carbohydrate metabolic pathway; glycogen storage disease XV; disease pathway; classic metabolic pathway; galactose epimerase deficiency; altered galactose metabolic pathway; galactosemia; galactokinase deficiency

Galactose is converted into glucose 1-phosphate (G1P) through a series of steps called the Leloir pathway. The first step of the pathway is the phosphorylation of galactose by galactokinase (encoded GALK1) to yield galactose 1-phosphate. Conversion of galactose 1-phosphate to G1P requires the transfer of UDP from UDP-glucose catalyzed by GALT. UDP-galactose is converted to UDP-glucose by GALE. Glucose-1-phosphate is converted to glucose-6-phosphate by phosphoglucomutase (PGM) and vice versa.
There are two known disorders concerning the uptake transports of galactose (SGLT1 and GLUT2 deficiency) and three known disorders of galactose metabolism: galactokinase deficiency (GALK-D), galactose 1-phosphate uridyltransferase deficiency (galactosemia, GALT-D) and uridine diphosphate galactose 4-epimerase deficiency (GALE-D).
Among these, galactosemia is the most common and most severe; for more details on the international patient organisation visit galactosemianetwork.org. This pathway was inspired by Chapter 18, figure 18.3 of the book of Blau (4th edition; ISBN: 978-3-642-40337-8).

Linked pathways: Glycogen synthesis and degradation
Diagram labels: Legend; Disease; Protein; Metabolite; Pathway; Conversion; Catalysis; Connection to disease; Enterocyte; Hepatocyte
Notes on components:
- GYS1: catalyzes the rate-limiting step in glycogen synthesis in the liver and in skeletal muscle: the transfer of glucose monomers from UDP-glucose to the terminal branch of the growing glycogen chain via the formation of α(1→4) glycosidic bonds
- GYS1: GYS1: specific to skeletal muscle
- GBE1: glycogen branching enzyme that catalyzes the transfer of alpha-1,4-linked glucosyl units from the outer end of a glycogen chain to an alpha-1,6 position on the same or a neighboring glycogen chain
- GYG2: expressed mainly in liver, cardiac muscle and other types of tissue, but not in skeletal muscle.
- GYG1: Glycogenin-1 is involved in the biosynthesis of glycogen. It is capable of self-glucosylation, forming an oligosaccharide primer that serves as a substrate for glycogen synthase. It also plays a role in glycogen metabolism regulation
- GYG1: expressed mostly in muscles
- GYS2: GYS2: specific to liver
- Galactose dehydrogenase: "This enzyme is part of the De Ley-Doudoroff pathway, which is used by some bacteria during growth on D-galactose." Source: [https://enzyme.expasy.org/EC/1.1.1.48]
- Glucose-6-phosphate: search for glucose 6-phosphate
Literature for components:
- AKR1B1: PMID 26001656
- Galactose dehydrogenase: PMID 26001656
- GALE: PMID 26001656
- PGM1: PMID 24997537
- GALT: PMID 26001656
References:
- Dorit Koren et al. (2016) Hypoglycemia. Genetic Diagnosis of endocrine disorders https://doi.org/10.1016/B978-0-12-800892-8.00003-8. DOI 10.1016/B978-0-12-800892-8.00003-8
- Morava E (2014) Galactose supplementation in phosphoglucomutase-1 deficiency; review and outlook for a novel treatable CDG. Mol Genet Metab. PMID 24997537
- Blau, Nenad et al. (ed.4. 2014.) Physician's Guide to the Diagnosis, Treatment, and Follow-Up of Inherited Metabolic Diseases Springer-Verlag Berlin Heidelberg. DOI 10.1007/978-3-642-40337-8
- Coelho AI et al. (2015) Galactose metabolism and health. Curr Opin Clin Nutr Metab Care. PMID 26001656